Inhibition, Cyclooxygenase activity leads to Reduced, Prostaglandin E2 concentration, hypothalamus
Key event relationship 689, AOP-Wiki
Upstream event: Inhibition, Cyclooxygenase activity
Downstream event: Reduced, Prostaglandin E2 concentration, hypothalamus

Part of:
- Cyclooxygenase inhibition leading to reproductive dysfunction via interference with meiotic prophase I /metaphase I transition (AOP 102)
- Cyclooxygenase inhibition leading to reproductive dysfunction via interference with spindle assembly checkpoint (AOP 103)